# Picotrin diolamine (USAN)
KEGG drug D05475

## Properties
- Formula: C25H19NO2. C4H11NO2
- Exact mass: 470.2206
- Mol weight: 470.56

## Efficacy
- Keratolytic

## Cross-references
- CAS: 64063-83-8
- PubChem: 47207144
- LigandBox: D05475
